Kinetic measurements of one enzymatic reaction
Homo sapiens: Thiolester hydrolases (EC 3.1.2), ACOT13 (Q9NPJ3). Source: Crystal structure of human thioesterase superfamily member 2 (PMID 16934754).
  forward direction; tissue brain; rate law Michaelis-Menten; recombinant; pH 7.5, 25 °C; concentration(3,4-Dihydroxyphenylacetyl-CoA) 8e-08 M, kcat/Km(3,4-Dihydroxyphenylacetyl-CoA) 1.8e+04 M^-1 s^-1, kcat 0.19 ± 0.01 s^-1, Km(3,4-Dihydroxyphenylacetyl-CoA) 1e-05 ± 1e-06 M
Homo sapiens: acyl-CoA hydrolase (EC 3.1.2.20), ACOT13 (Q9NPJ3). Source: The mechanisms of human hotdog-fold thioesterase 2 (hTHEM2) substrate recognition and catalysis illuminated by a structure and function based analysis (PMID 19170545).
  forward direction; rate law Michaelis-Menten; recombinant; pH 7.5, 25 °C; kcat/Km(3,4-Dihydroxyphenylacetyl-CoA) 1.8e+04 M^-1 s^-1, Km(3,4-Dihydroxyphenylacetyl-CoA) 1e-05 ± 1e-06 M, kcat 0.19 ± 0.01 s^-1

Reaction: H2O + 3,4-Dihydroxyphenylacetyl-CoA <-> Coenzyme A + 3,4-Dihydroxyphenylacetate (SABIO-RK)
MetaNetX Reaction: MNXR123193
MetaCyc Reaction: RXN0-5065